Methylmalonic aciduria
KEGG disease H00174
Also called: Methylmalonic acidemia
Category: Inherited metabolic disorder

Methylmalonic aciduria (MMA) is caused by a deficiency of methylmalonyl-CoA mutase (mut type), which is a vitamin B12-dependent enzyme. Defects of adenosylcobalamin metabolism lead to variant forms of MMA (cblA and cblB type).

[Genes]
(MAMM) MMUT (methylmalonyl-CoA mutase)
(MACA) MMAA (metabolism of cobalamin associated A)
(MACB) MMAB (metabolism of cobalamin associated B)
(MACD) MMADHC (metabolism of cobalamin associated D)
(MATR) CD320 (CD320 molecule)
(MCE) MCEE (methylmalonyl-CoA epimerase)

[Pathways]
Valine, leucine and isoleucine degradation (hsa00280)
Cobalamin transport and metabolism (hsa04980)

[Networks]
Valine, leucine and isoleucine degradation (nt06024)
Cobalamin transport and metabolism (nt06538)

[Parent group]
Secondary hyperammonemia

[Subgroups]
Methylmalonic aciduria mut type (MAMM)
Methylmalonic aciduria cblA type (MACA)
Methylmalonic aciduria cblB type (MACB)
Methylmalonic aciduria, transient, due to transcobalamin receptor defect (MATR)
Methylmalonyl-CoA epimerase deficiency (MCE)
Methylmalonic aciduria and homocystinuria

[Classification]
Human diseases in ICD-11 classification > 05 Endocrine, nutritional or metabolic diseases > Metabolic disorders > Inborn errors of metabolism > 5C50  Inborn errors of amino acid or other organic acid metabolism
Pathway-based classification of diseases > Amino acid metabolism > nt06024  Valine, leucine and isoleucine degradation
Pathway-based classification of diseases > Cofactor/vitamin metabolism > nt06538  Cobalamin transport and metabolism

[Cross-references]
ICD-11: 5C50.E0
MeSH: C565390 C537360 C537361 C565386
OMIM: 251000 251100 251110 620953 613646 251120

[References]
Deodato F et al. Methylmalonic and propionic aciduria. Am J Med Genet C Semin Med Genet 142C:104-12 (2006) doi:10.1002/ajmg.c.30090
Ogier de Baulny H and Saudubray JM. Branched-chain organic acidurias. Semin Neonatol 7:65-74 (2002) doi:10.1053/siny.2001.0087
Jansen R and Ledley FD. Heterozygous mutations at the mut locus in fibroblasts with mut0 methylmalonic acidemia identified by polymerase-chain-reaction cDNA cloning. Am J Hum Genet 47:808-14 (1990) PMID:1977311 [MAMM]
Dobson CM et al. Identification of the gene responsible for the cblA complementation group of vitamin B12-responsive methylmalonic acidemia based on analysis of prokaryotic gene arrangements. Proc Natl Acad Sci U S A 99:15554-9 (2002) PMID:12438653 [MACA]
Dobson CM et al. Identification of the gene responsible for the cblB complementation group of vitamin B12-dependent methylmalonic aciduria. Hum Mol Genet 11:3361-9 (2002) PMID:12471062 [MACB]
Coelho D et al. Gene identification for the cblD defect of vitamin B12 metabolism. N Engl J Med 358:1454-64 (2008) PMID:18385497 [MACD]
Quadros EV et al. Positive newborn screen for methylmalonic aciduria identifies the first mutation in TCblR/CD320, the gene for cellular uptake of transcobalamin-bound vitamin B(12). Hum Mutat 31:924-9 (2010) PMID:20524213 [MATR]
Bikker H et al. A homozygous nonsense mutation in the methylmalonyl-CoA epimerase gene (MCEE) results in mild methylmalonic aciduria. Hum Mutat 27:640-3 (2006) PMID:16752391 [MCE]
